TCA cycle V (2-oxoglutarate synthase) (MetaCyc pathway; reactions matched in BKMS-react)

1. (S)-malate + NAD+ = oxaloacetate + NADH + H+
   enzyme: L-lactate dehydrogenase (EC 1.1.1.27) [Homo sapiens LDHAL6A, LDHAL6B, LDHA, LDHB, LDHC; Mus musculus Ldha, Ldhb, Ldhc; Bacillus subtilis subsp. subtilis str. 168 ldh]; D-lactate dehydrogenase (EC 1.1.1.28) [Escherichia coli K-12 ldhA]; malate dehydrogenase [NAD(P)+] (EC 1.1.1.299); L-2-hydroxycarboxylate dehydrogenase (NAD+) (EC 1.1.1.337); malate dehydrogenase (EC 1.1.1.37) [Homo sapiens MDH1, MDH2, PHGDH; Mus musculus Mdh1, Mdh2; Saccharomyces cerevisiae S288C MDH2, MDH1, MDH3; Escherichia coli K-12 mdh; Arabidopsis thaliana MDH1, MDH2, MDH3, At1g53240, At3g15020, At3g47520, PMDH1, PMDH2; Bacillus subtilis subsp. subtilis str. 168 mdh]; L-2-hydroxycarboxylate dehydrogenase [NAD(P)+] (EC 1.1.1.375); malate dehydrogenase (oxaloacetate-decarboxylating) (EC 1.1.1.38) [Homo sapiens ME2; Mus musculus Me2; Saccharomyces cerevisiae S288C MAE1; Escherichia coli K-12 maeA; Bacillus subtilis subsp. subtilis str. 168 mleA, maeA, malS]; hydroxypyruvate reductase (EC 1.1.1.81) [Homo sapiens GRHPR; Mus musculus Grhpr; Saccharomyces cerevisiae S288C GOR1; Escherichia coli K-12 ghrA, ghrB; Arabidopsis thaliana HPR2, HPR3]; malate dehydrogenase (NADP+) (EC 1.1.1.82) [Arabidopsis thaliana At5g58330]; 3-isopropylmalate dehydrogenase (EC 1.1.1.85) [Saccharomyces cerevisiae S288C LEU2; Escherichia coli K-12 leuB; Arabidopsis thaliana IMDH1, IMDH2, IMDH3; Bacillus subtilis subsp. subtilis str. 168 leuB]; phosphoglycerate dehydrogenase (EC 1.1.1.95) [Homo sapiens PHGDH; Mus musculus Phgdh; Saccharomyces cerevisiae S288C SER33, SER3; Escherichia coli K-12 serA; Arabidopsis thaliana PGDH1, PGDH2, PGDH3; Bacillus subtilis subsp. subtilis str. 168 serA]; diiodophenylpyruvate reductase (EC 1.1.1.96)
   note: natural substrates
   ids: KEGG R00342; MetaCyc MALATE-DEH-RXN,RXN-10813_WOP; SABIO-RK 113; BRENDA BR29300,BS188027
2. (S)-malate = fumarate + H2O
   enzyme: fumarate hydratase (EC 4.2.1.2) [Homo sapiens FH; Mus musculus Fh; Saccharomyces cerevisiae S288C FUM1; Escherichia coli K-12 fumA, fumB, fumC, fumD, fumE; Arabidopsis thaliana FUM1, FUM2; Bacillus subtilis subsp. subtilis str. 168 fumC]; (S)-2-methylmalate dehydratase (EC 4.2.1.34)
   note: natural substrates
   ids: KEGG R01082; MetaCyc FUMHYDR-RXN; SABIO-RK 256; BRENDA BR3389
3. acetyl-CoA + H2O + oxaloacetate = citrate + CoA
   enzyme: citrate (Si)-synthase (EC 2.3.3.1) [Homo sapiens CS; Mus musculus Cs; Saccharomyces cerevisiae S288C CIT1, CIT3]; homocitrate synthase (EC 2.3.3.14) [Saccharomyces cerevisiae S288C LYS20, LYS21]; citrate synthase (unknown stereospecificity) (EC 2.3.3.16) [Saccharomyces cerevisiae S288C CIT2; Escherichia coli K-12 gltA, prpC; Arabidopsis thaliana CSY1, CSY2, CSY3, CSY4, CSY5; Bacillus subtilis subsp. subtilis str. 168 citZ, citA, mmgD]; citrate (Re)-synthase (EC 2.3.3.3)
   note: (pro-S)-carboxymethyl-forming (ec 2.3.3.1)   (pro-R)-carboxymethyl-forming (ec 2.3.3.3)   unknown stereospecificity (ec 2.3.3.16); The mammalian citrate synthase is located solely in the mitochondrial matrix. Citrate enters the mitochondrial matrix to react with the enzyme. Experiments done in rat liver indicate that this reaction is physiologically irreversible |CITS: [7060582]|. The reaction occurs in peroxisome in fungi |CITS: [1897942]| and plants |CITS: [15923350]| and in bacterial cytosol |CITS: [4211224]|.; natural substrates
   ids: KEGG R00351; MetaCyc CITSYN-RXN; SABIO-RK 267; BRENDA BR44118
4. 2-oxoglutarate + CoA + 2 oxidized ferredoxin = succinyl-CoA + CO2 + 2 reduced ferredoxin + 2 H+
   enzyme: 2-oxoacid oxidoreductase (ferredoxin) (EC 1.2.7.11); 2-oxoglutarate synthase (EC 1.2.7.3)
   note: natural substrates, generic, protein
   ids: KEGG R01197; MetaCyc 2-OXOGLUTARATE-SYNTHASE-RXN; BRENDA BR50765
5. ATP + succinate + CoA = ADP + phosphate + succinyl-CoA
   enzyme: acetate-CoA ligase (ADP-forming) (EC 6.2.1.13); succinate-CoA ligase (GDP-forming) (EC 6.2.1.4) [Homo sapiens SUCLG1, SUCLG2; Mus musculus Suclg1, Suclg2]; succinate-CoA ligase (ADP-forming) (EC 6.2.1.5) [Homo sapiens SUCLG1, SUCLA2; Mus musculus Suclg1, Sucla2; Saccharomyces cerevisiae S288C LSC1, LSC2; Escherichia coli K-12 sucC, sucD; Arabidopsis thaliana At5g08300, At5g23250, At2g20420; Bacillus subtilis subsp. subtilis str. 168 sucC, sucD]
   note: natural substrates
   ids: KEGG R00405; MetaCyc SUCCCOASYN-RXN; SABIO-RK 260; BRENDA BR88
6. electron-transfer quinone + succinate = electron-transfer quinol + fumarate
   enzyme: succinate dehydrogenase (EC 1.3.5.1) [Homo sapiens SDHA, SDHB; Mus musculus Sdha, Sdhb; Saccharomyces cerevisiae S288C SDH1, SDH2, YJL045W; Escherichia coli K-12 frdA, frdB, sdhA, sdhB; Arabidopsis thaliana SDH1-1, SDH1-2, SDH2-1, SDH2-2, SDH2-3; Bacillus subtilis subsp. subtilis str. 168 sdhA, sdhB]
   note: natural substrates
   ids: MetaCyc RXN-14971
7. D-isocitrate + NADP+ = 2-oxoglutarate + CO2 + NADPH
   enzyme: isocitrate dehydrogenase (NADP+) (EC 1.1.1.42) [Homo sapiens IDH1, IDH2; Mus musculus Idh1, Idh2; Saccharomyces cerevisiae S288C IDP2, IDP3, IDP1; Escherichia coli K-12 icd; Arabidopsis thaliana CICDH, At5g14590, ICDH; Bacillus subtilis subsp. subtilis str. 168 icd]
   note: natural substrates
   ids: MetaCyc ISOCITDEH-RXN; SABIO-RK 14842,15247; BRENDA BS370920
8. citrate = cis-aconitate + H2O
   enzyme: 2-methylcitrate dehydratase (2-methyl-trans-aconitate forming) (EC 4.2.1.117); aconitate hydratase (EC 4.2.1.3) [Homo sapiens ACO1, ACO2; Mus musculus Aco1, Aco2; Saccharomyces cerevisiae S288C ACO1; Escherichia coli K-12 acnA, acnB, prpD; Arabidopsis thaliana ACO1, ACO2, ACO3; Bacillus subtilis subsp. subtilis str. 168 citB]; no enzyme assigned
   note: natural substrates
   ids: KEGG R01325; MetaCyc ACONITATEDEHYDR-RXN; SABIO-RK 268; BRENDA BR419
9. cis-aconitate + H2O = D-threo-isocitrate
   enzyme: no enzyme assigned
   note: natural substrates
   ids: MetaCyc ACONITATEHYDR-RXN
Gene names in square brackets are Swiss-Prot proteins with that EC number.